demethylmenaquinol-6 biosynthesis II

Organisms with evidence: not recorded in this copy
Source: MetaCyc
The source copy stores no step order; order and directions below are inferred from shared metabolites.

Identifier: PWY-7372
Synonyms: demethylmenaquinone-6 biosynthesis II
Pathway class: Demethylmenaquinol-6 Biosynthesis
Part of: superpathway of demethylmenaquinol-6 biosynthesis II
Expected taxonomic range: Bacteria

Reactions in order:
1. all-trans-hexaprenyl diphosphate + 1,4-dihydroxy-6-naphthoate => 6-carboxydemethylmenaquinol-6 + diphosphate (EC 2.5.1.M27; RXN-22599)
   enzyme: 1,4-dihydroxy-6-naphthoate prenyltransferase, gene not recorded
2. 6-carboxydemethylmenaquinol-6 + H+ => demethylmenaquinol-6 + CO2 (EC 4.1.1.M24; RXN-14909)
   enzyme: 6-carboxy-2-demethylmenaquinol decarboxylase, gene not recorded
